Reaction: 3-methylsulfanylpropanal [side 1] = 3-methylsulfanylpropanal [side 2]
Mass and charge balanced. Transport between compartments.
Compounds:
- 3-methylsulfanylpropanal (MNXM6829; chebi:49017), C4H8OS, charge 0, SMILES CSCCC=O

The same reaction in each source database:
- ModelSEED: MTAL [inside] = MTAL [outside]

Names: rll_550

Source identifiers: ModelSEED rxn11333
MetaNetX MNXR136623
